C-C motif chemokine 8 (gene CCL8, UniProt Q09141, BMDBP01410)

Organism: Bos taurus
Type: enzyme
General function: Involved in chemokine activity
Specific function: Chemotactic factor that attracts monocytes. This protein can bind heparin.

Associated metabolites:
Heparin